MNXR206144: reaction in the MetaNetX namespace

Reaction: nitric oxide + L-citrulline + NADP(+) + H2O = N(omega)-hydroxy-L-arginine + O2 + NADPH
Not balanced or not checked.
Compounds:
- nitric oxide (MNXM1107902; chebi:16480), NO, charge 0, SMILES [N]=O
- L-citrulline (MNXM1582139; vmhM:citr_L), C6H13N3O3, charge 0, SMILES NC(=O)NCCC[C@H]([NH3+])C(=O)[O-]
- NADP(+) (MNXM5; chebi:58349), C21H25N7O17P3, charge -3, SMILES NC(=O)C1=CC=C[N+]([C@@H]2O[C@H](COP(=O)([O-])OP(=O)([O-])OC[C@H]3O[C@@H](N4C=NC5=C4N=CN=C5N)[C@H](OP(=O)([O-])[O-])[C@@H]3O)[C@@H](O)[C@H]2O)=C1
- H2O (WATER; mnx:WATER), H2O, charge 0, SMILES [H]O[H]
- N(omega)-hydroxy-L-arginine (MNXM1371096; chebi:60107), C6H15N4O3, charge 1, SMILES [NH2+]=C(NO)NCCC[C@H]([NH3+])C(=O)[O-]
- O2 (MNXM735438; chebi:15379), O2, charge 0, SMILES O=O
- NADPH (MNXM738702; chebi:57783), C21H26N7O17P3, charge -4, SMILES NC(=O)C1=CN([C@@H]2O[C@H](COP(=O)([O-])OP(=O)([O-])OC[C@H]3O[C@@H](N4C=NC5=C4N=CN=C5N)[C@H](OP(=O)([O-])[O-])[C@@H]3O)[C@@H](O)[C@H]2O)C=CC1

The same reaction in each source database:
- VMH NOS2: O2 + Nicotinamide adenine dinucleotide phosphate - reduced + N-(omega)-Hydroxyarginine => Water + h + Nicotinamide adenine dinucleotide phosphate + L-citrulline + Nitric oxide
